# Isl1-Jak1-Stat3 complex

Organism: Mus musculus
Source: CORUM
Cell line: COS-1 cells
Purification: anti tag coimmunoprecipitation
Reference: PMID 15659653

Isl1 may function as an adaptor protein that brings Jak1 and Stat3 in proximity and thereby facilitates Stat3 phosphorylation by Jak1.

Subunits (3):
- Isl1 (ISL1 transcription factor, LIM/homeodomain): Insulin gene enhancer protein ISL-1
- Jak1 (Janus kinase 1): Tyrosine-protein kinase JAK1 
- Stat3 (signal transducer and activator of transcription 3): Signal transducer and activator of transcription 3 

Functions: JAK-STAT cascade; nervous system development
